COX6B2 (Homo sapiens): relations recorded in Comparative Toxicogenomics Database
This database curates links between chemicals and genes. Its gene-to-gene pairs are inferred by rule, often only because both genes are linked to the same chemical, so the cited papers may not show a direct effect.

COX6B2 has its expression controlled by INS [PMID 28628672].
COX6B2 has its state changed by ABCC1 [PMID 12018890, 23052202, 26598702]; AQP9 [PMID 15336539, 16968895, 19100828, 23563754, 25953102, 26598702]; CSF3 [PMID 22940758, 26598702]; SLC2A1 [PMID 17064664, 26598702].
COX6B2 is affected by 3-isobutyl-1-methyl-7H-xanthine [PMID 28628672]; Arsenic Trioxide [PMID 26598702]; N-methyl-4-phenylpyridinium [PMID 24810058]; S-(1,2-dichlorovinyl)-L-cysteine [PMID 35811015]; aristolochic acid A [PMID 33212167]; atrazine [PMID 22378314]; benzo[a]pyrene [PMID 27901495]; bisphenol A [PMID 28628672]; bisphenol F [PMID 28628672]; cadmium atom [PMID 23369406]; dexamethasone [PMID 28628672]; ethylparaben [PMID 37690743]; indometacin [PMID 28628672]; lead(0) [PMID 28903495]; methotrexate [PMID 21678067]; sodium arsenite [PMID 28589171]; trichostatin A [PMID 28542535]; triclosan [PMID 30510588].